A biosynthetic gene cluster
Organism: Streptomyces sp. A2991200 (NCBI taxon 431672)
Biosynthetic class: PKS, Type II
Locus: AM501485.1. Evidence linking the locus to the compound: Knock-out studies; Heterologous expression
Annotation: completeness complete, quality questionable.

Genes, in cluster order
benG (CAM58794.1; 151 aa, + strand): BenG protein
benF (CAM58795.1; 392 aa, - strand): C-dimethyltransferse. role: tailoring (shown by knock-out); EC 2.1.1.-
benE (CAM58796.1; 106 aa, + strand): BenE protein. predicted role: biosynthetic, additional
benD (CAM58797.1; 147 aa, + strand): BenD protein
benA (CAM58798.1; 423 aa, + strand): BenA protein. predicted role: biosynthetic; domain order PKS_KS(Iterative-KS); EC 2.3.1.-
benB (CAM58799.1; 409 aa, + strand): BenB protein. predicted role: biosynthetic; domain order PKS_KS(Iterative-KS)
benC (CAM58800.1; 86 aa, + strand): BenC protein. predicted role: biosynthetic, additional; domain order ACP
benH (CAM58801.1; 279 aa, + strand): BenH protein. predicted role: biosynthetic, additional; domain order Polyketide_cyc
benJ (CAM58802.1; 115 aa, + strand): BenJ protein
benR (CAM58803.1; 656 aa, + strand): BenR protein. predicted role: regulatory
benL (CAM58804.1; 249 aa, - strand): C-19 ketoreductase. role: tailoring (shown by knock-out); domain order PKS_KR
benQ (CAM58805.1; 336 aa, - strand): BenQ protein. role: precursor biosynthesis (shown by knock-out); domains fabH; EC 2.3.1.180

References: PMID 19047004, PMID 17691088, PMID 17625850, PMID 17439117, PMID 1429222, PMID 1429223, PMID 1468985, PMID 11092982

This cluster makes benastatin A, benastatin B, BE-43767, TAN1532B (MIBiG BGC0000204).

Compounds
benastatin A: C30H28O7, 500.1835 Da; SMILES CCCCCC1=C(C(O)=O)C(O)=C2C(C=CC3=C2C=C2C(=C3O)C(=O)C3=C(O)C=C(O)C=C3C2(C)C)=C1; bioactivity: antibacterial, cytotoxic, inducer (induces apoptosis), inhibitor; database ids npatlas:NPA012843, pubchem:126408, chemspider:170880
benastatin B: C30H30O7, 502.1992 Da; SMILES CCCCCC1=C(C(O)=O)C(O)=C2C(CCC3=C(O)C4=C(C=C23)C(C)(C)C2=CC(O)=CC(O)=C2C4=O)=C1; bioactivity: antibacterial, cytotoxic, inducer (induces apoptosis), inhibitor; database ids npatlas:NPA03217, pubchem:126409, chemspider:112338
BE-43767: C29H26O8, 502.1628 Da; SMILES OC1=C(C(C(C(O)=C(C=CC2=C3C(O)=C(C(O)=O)C(CCCCC)=C2)C3=C4)=C4C5(C)O)=O)C5=CC(O)=C1; bioactivity: cytotoxic
TAN1532B: C29H28O8, 504.1784 Da; SMILES OC1=C(C(C(C(O)=C(CCC2=C3C(O)=C(C(O)=O)C(CCCCC)=C2)C3=C4)=C4C5(C)O)=O)C5=CC(O)=C1; bioactivity: cytotoxic, inhibitor